sterol:steryl ester interconversion (yeast)

Organisms with evidence: Saccharomyces cerevisiae
Source: MetaCyc

Reactions in order:
1. lanosteryl oleate + H2O => lanosterol + oleate + H+ (EC 3.1.1.13; RXN-15133)
   enzyme: steryl ester hydrolase [Saccharomyces cerevisiae], encoded by TGL1 (YKL140W); inhibited by O-perylenebutylmethylphosphonic-acid-p-nitrophenyl ester
   enzyme: steryl ester hydrolase [Saccharomyces cerevisiae], encoded by YEH1 (YLL012W), YEH2 (YLR020C)
   follows step 2
2. oleoyl-CoA + lanosterol => lanosteryl oleate + coenzyme A (EC 2.3.1.26; RXN-15132)
   enzyme: oleoyl-CoA:lanosterol acyltransferase [Saccharomyces cerevisiae], encoded by ARE2 (YNR019W); inhibited by CI 976, terbinafine, dup 128
   enzyme: oleoyl-CoA:lanosterol acyltransferase [Saccharomyces cerevisiae], encoded by ARE1 (YCR048W); inhibited by terbinafine, dup 128, CI 976
3. ergosteryl oleate + H2O => ergosterol + oleate + H+ (EC 3.1.1.13; RXN-15135)
   enzyme: steryl ester hydrolase [Saccharomyces cerevisiae], encoded by TGL1 (YKL140W); inhibited by O-perylenebutylmethylphosphonic-acid-p-nitrophenyl ester
   enzyme: steryl ester hydrolase [Saccharomyces cerevisiae], encoded by YEH2 (YLR020C), YEH1 (YLL012W)
   follows step 4
4. oleoyl-CoA + ergosterol => ergosteryl oleate + coenzyme A (EC 2.3.1.26; RXN-15134)
   enzyme: oleoyl-CoA:ergosterol acyltransferase [Saccharomyces cerevisiae], encoded by ARE1 (YCR048W); inhibited by terbinafine, dup 128, CI 976
   enzyme: oleyl-CoA:ergosterol acyltransferase [Saccharomyces cerevisiae], encoded by ARE2 (YNR019W); inhibited by dup 128, CI 976, terbinafine

Genes (5): TGL1, YEH1, YEH2, ARE2, ARE1

Identifier: PWY-7424
Pathway class: Metabolic Clusters; Sterol Biosynthesis
Linked pathways: ergosterol -> ergosterol biosynthesis I; lanosterol -> lanosterol biosynthesis
Expected taxonomic range: Eukaryota
